MNXR174436: rhomboid protease

Reaction: cleaved type-1 transmembrane proteins (MNXM16749) = Type-1-transmemberane-domains (MNXM22297)
Not balanced or not checked.
Compounds:
- cleaved type-1 transmembrane proteins (MNXM16749; metacycM:Cleaved-type-1-transmembrane-domains)
- Type-1-transmemberane-domains (MNXM22297; seedM:cpd28287)
EC numbers: 3.4.21.105 (rhomboid protease)

The same reaction in each source database:
- ModelSEED rxn18081 (rhomboid protease; 3.4.21.105-RXN.c): Type-1-transmemberane-domains = Cleaved-type-1-transmembrane-domains
